MNXR114835: 2-aminobenzoylacetyl-CoA hydrolase

Reaction: (2-aminobenzoyl)acetyl-CoA + H2O = (2-aminobenzoyl)acetate + H(+) + CoA
Mass and charge balanced.
Compounds:
- (2-aminobenzoyl)acetyl-CoA (MNXM162336; chebi:131447), C30H39N8O18P3S, charge -4, SMILES CC(C)(COP(=O)([O-])OP(=O)([O-])OC[C@H]1O[C@@H](N2C=NC3=C2N=CN=C3N)[C@H](O)[C@@H]1OP(=O)([O-])[O-])[C@@H](O)C(=O)NCCC(=O)NCCSC(=O)CC(=O)C1=C(N)C=CC=C1
- H2O (WATER; mnx:WATER), H2O, charge 0, SMILES [H]O[H]
- (2-aminobenzoyl)acetate (MNXM162517; chebi:131446), C9H8NO3, charge -1, SMILES NC1=C(C(=O)CC(=O)[O-])C=CC=C1
- H(+) (MNXM1; mnx:PROTON), H, charge 1, SMILES [H+]
- CoA (MNXM727276; chebi:57287), C21H32N7O16P3S, charge -4, SMILES CC(C)(COP(=O)([O-])OP(=O)([O-])OC[C@H]1O[C@@H](N2C=NC3=C2N=CN=C3N)[C@H](O)[C@@H]1OP(=O)([O-])[O-])[C@@H](O)C(=O)NCCC(=O)NCCS
EC numbers: 3.1.2.32 (2-aminobenzoylacetyl-CoA thioesterase)

The same reaction in each source database:
- KEGG R11542 (2-aminobenzoylacetyl-CoA hydrolase): (2-Aminobenzoyl)acetyl-CoA + H2O <=> (2-Aminobenzoyl)acetate + CoA
- MetaCyc RXN-17703: (2-aminobenzoyl)acetyl-CoA + H2O => (2-aminobenzoyl)acetate + coenzyme A + H+
- Rhea 49444: (2-aminobenzoyl)acetyl-CoA + H2O = (2-aminobenzoyl)acetate + CoA + H(+)
- ModelSEED rxn44544: H2O + (2-aminobenzoyl)acetyl-CoA = CoA + H+ + (2-aminobenzoyl)acetate
